Tigit (MGI:MGI:3642260)
Organism: Mus musculus
Type: Gene Ontology causal activity model

Annotated activities:
- Tigit acts causally upstream of or within negative regulation of T cell activation [GO_REF:0000008]
- Tigit has protein binding [PMID 24658051]
- Tigit has signaling receptor binding [GO_REF:0000008]
Other statements:
- Tigit (located in cell surface) [GO_REF:0000008]